RHEA:33003: (+)-amorpha-4,11-diene + reduced [NADPH--hemoprotein reductase] + O2 = (+)-artemisinic alcohol + oxidized [NADPH--hemoprotein reductase] + H2O + H(+)

Left side:
- (+)-amorpha-4,11-diene [amorpha-4,11-diene]: CHEBI:52026; formula C15H24, charge 0; SMILES C=C(C)[C@@H]1CC[C@@H](C)[C@@H]2CCC(C)=C[C@@H]21
- reduced [NADPH--hemoprotein reductase]: GENERIC:11964; reactive part FMNH2 (CHEBI:57618)
- O2 [dioxygen]: CHEBI:15379; formula O2, charge 0; SMILES O=O
Right side:
- (+)-artemisinic alcohol: CHEBI:64783; formula C15H24O, charge 0; SMILES C=C(CO)[C@@H]1CC[C@@H](C)[C@@H]2CCC(C)=C[C@@H]21
- oxidized [NADPH--hemoprotein reductase]: GENERIC:11965; reactive part FMN (CHEBI:58210)
- H2O [water]: CHEBI:15377; formula H2O, charge 0; SMILES O
- H(+) [hydron]: CHEBI:15378; formula H, charge 1; SMILES [H+]
Reaction SMILES (left to right): [H][C@@]12CCC(C)=C[C@]1([H])[C@H](C(=C)C)CC[C@H]2C.CC1=C(C)C=C2C(=C1)NC1=C(NC(=O)NC1=O)N2C[C@H](O)[C@H](O)[C@H](O)COP(=O)([O-])[O-].O=O>>[H][C@@]12CCC(C)=C[C@]1([H])[C@H](C(=C)CO)CC[C@H]2C.CC1=C(C)C=C2C(=C1)/N=C1/C(=O)[N-]C(=O)N=C1N2C[C@H](O)[C@H](O)[C@H](O)COP(=O)([O-])[O-].[H]O[H].[H+]
Status: approved, chemically balanced.
Cross-references: MetaCyc RXN-8050; KEGG R10023
Comment: RHEA:33003 part of RHEA:32999.

Literature: PMID:16612385, PMID:16458889
